Regulon: Glycine regulon
Organism: Clostridium bolteae ATCC BAA-613
Source: RegPrecise 3
Regulator type: RNA regulatory element
Size: 10 genes in 3 operons
Method: comparative genomics reconstruction; positions are relative to the first gene's start codon
Biological process: Glycine metabolism
Effector: Glycine
Regulator family: RF00504
Regulog: Glycine - Clostridiaceae

Regulated operons:
Operon pfoR
  Element: GTTGATGAATTCGGG... at -463 (score 49.8); CGGACGGGACTCTGG... at -386 (score 49.2)
  pfoR (CLOBOL_00277): Perfringolysin O regulator protein PfoR
Operon glyA2-gcvT-gcvH-gcvP1-gcvP2
  Element: TGATGGATTCGGGAG... at -349 (score 47.8); GACGAAACTCTGGAA... at -272 (score 34)
  glyA2 (CLOBOL_05294): Serine hydroxymethyltransferase (EC 2.1.2.1)
  gcvT (CLOBOL_05295): Aminomethyltransferase (glycine cleavage system T protein) (EC 2.1.2.10)
  gcvH (CLOBOL_05296): Glycine cleavage system H protein
  gcvP1 (CLOBOL_05297): Glycine dehydrogenase [decarboxylating] (glycine cleavage system P1 protein) (EC 1.4.4.2)
  gcvP2 (CLOBOL_05298): Glycine dehydrogenase [decarboxylating] (glycine cleavage system P2 protein) (EC 1.4.4.2)
Operon gcvT-gcvH-gcvP1-gcvP2
  Element: GAAGATGGATTCGGG... at -265 (score 39.7); CGGACGATACTCTGG... at -125 (score 39.8)
  gcvT (CLOBOL_01537): Aminomethyltransferase (glycine cleavage system T protein) (EC 2.1.2.10)
  gcvH (CLOBOL_01536): Glycine cleavage system H protein
  gcvP1 (CLOBOL_01535): Glycine dehydrogenase [decarboxylating] (glycine cleavage system P1 protein) (EC 1.4.4.2)
  gcvP2 (CLOBOL_01534): Glycine dehydrogenase [decarboxylating] (glycine cleavage system P2 protein) (EC 1.4.4.2)
